Pathway figure: Intricate relationship between CD30 and AP-1 in Classical Hodgkin Lymphoma (CHL) and Anaplastic Large Cell Lymphoma (ALCL)
Paper: The Role of Activator Protein-1 (AP-1) Family Members in CD30-Positive Lymphomas. Ines Garces de los Fayos Alonso, et al. Cancers (Basel). 2018 Apr;10(4):93. PMC5923348, Figure 3
Possible Homo sapiens genes, matched automatically to the figure's text: TRAF2, TRAF3, BATF, JUNB

Caption: The intricate relationship between CD30 and AP-1 in Classical Hodgkin Lymphoma (CHL) and Anaplastic Large Cell Lymphoma (ALCL). (A) Cell surface protein signalling involved in CHL. In CHL, the PD-L1 enhancer binds AP-1 TFs resulting in an increase in PD-L1 promoter activity. Similarly, binding of P-Selectin (green) to CD15 (Lewis X) induces the translocation of c-JUN into the nucleus and an increase in AP-1 DNA binding activity. CD30 activation, mediated via CD30-ligand (CD30-L) (purple), results in the formation of a homo-trimer. The receptor, which lacks a kinase domain, recruits TNFR-associated factors (TRAF), which activate NF-κB and MAPK/ERK downstream signalling pathways. The activation of NF-κB and MAPK/ERK results in the phosphorylation of AP-1 and STAT TFs. Following activation, JUNB translocates to the nucleus where it binds to the unmethylated CD30 promoter and maintains elevated CD30 levels; (B) In ALCL, Nucleophosmin-Anaplastic Lymphoma Kinase (NPM–ALK) controls CD30 expression via the phosphorylation of downstream targets, such as STAT and AP-1. Once activated, the STATs and AP-1 complexes cooperate to enhance CD30 transcription, fuelling a positive feedback loop. Thus, when activated in ALCL, CD30 stimulates the activation of both the canonical and alternative NF-κB pathways in addition to indirectly stimulating its upregulation. Additionally, NPM–ALK is believed to upregulate PD-L1 directly via phosphorylation of STAT and AP-1 TFs, or indirectly via the induction of interleukin-10 (IL-10), which in turn is known to activate the JAK/STAT signalling pathway.
